pregnenolone + NAD(+) = pregn-5-ene-3,20-dione + NADH + H(+)
Rhea reaction RHEA:43924

Left side:
- pregnenolone: CHEBI:16581; formula C21H32O2, charge 0; SMILES CC(=O)[C@H]1CC[C@H]2[C@@H]3CC=C4C[C@@H](O)CC[C@]4(C)[C@H]3CC[C@]12C
- NAD(+) [NAD(1−)]: CHEBI:57540; formula C21H26N7O14P2, charge -1; SMILES NC(=O)c1ccc[n+]([C@@H]2O[C@H](COP(=O)([O-])OP(=O)([O-])OC[C@H]3O[C@@H](n4cnc5c(N)ncnc54)[C@H](O)[C@@H]3O)[C@@H](O)[C@H]2O)c1
Right side:
- pregn-5-ene-3,20-dione: CHEBI:63837; formula C21H30O2, charge 0; SMILES CC(=O)[C@H]1CC[C@H]2[C@@H]3CC=C4CC(=O)CC[C@]4(C)[C@H]3CC[C@]12C
- NADH [NADH(2−)]: CHEBI:57945; formula C21H27N7O14P2, charge -2; SMILES NC(=O)C1=CN([C@@H]2O[C@H](COP(=O)([O-])OP(=O)([O-])OC[C@H]3O[C@@H](n4cnc5c(N)ncnc54)[C@H](O)[C@@H]3O)[C@@H](O)[C@H]2O)C=CC1
- H(+) [hydron]: CHEBI:15378; formula H, charge 1; SMILES [H+]
Reaction SMILES (left to right): [H][C@@]12C/C=C3/C[C@@H](O)CC[C@]3(C)[C@@]1([H])CC[C@]1(C)[C@@H](C(C)=O)CC[C@@]21[H].NC(=O)C1=CC=C[N+]([C@@H]2O[C@H](COP(=O)([O-])OP(=O)([O-])OC[C@H]3O[C@@H](N4C=NC5=C4N=CN=C5N)[C@H](O)[C@@H]3O)[C@@H](O)[C@H]2O)=C1>>[H][C@@]12CC=C3CC(=O)CC[C@]3(C)[C@@]1([H])CC[C@]1(C)[C@@H](C(C)=O)CC[C@@]21[H].NC(=O)C1=CN([C@@H]2O[C@H](COP(=O)([O-])OP(=O)([O-])OC[C@H]3O[C@@H](N4C=NC5=C4N=CN=C5N)[C@H](O)[C@@H]3O)[C@@H](O)[C@H]2O)C=CC1.[H+]
Status: approved, chemically balanced.
Gene Ontology function: GO:0004022 alcohol dehydrogenase (NAD+) activity
Cross-references: Reactome R-HSA-196350.2; MetaCyc RXN66-353
Specific form of: a 3beta-hydroxysteroid + NAD(+) = a 3-oxosteroid + NADH + H(+) (RHEA:81603)

Enzymes curated in Swiss-Prot (10 proteins, 7 organisms):
- Homo sapiens (Human): HSD3B1, 3 beta-hydroxysteroid dehydrogenase/Delta 5-->4-isomerase type 1 (P14060; experimental; PMID:1401999); HSD3B2, 3 beta-hydroxysteroid dehydrogenase/Delta 5-->4-isomerase type 2 (P26439; physiological direction left-to-right; experimental; PMID:25322271)
- Mycobacterium tuberculosis (strain ATCC 25618 / H37Rv): Rv1106c, 3 beta-hydroxysteroid dehydrogenase/Delta 5-->4-isomerase (P9WQP7; physiological direction left-to-right; experimental; PMID:17630785)
- Rattus norvegicus (Rat): Hsd3b1, 3 beta-hydroxysteroid dehydrogenase/Delta 5-->4-isomerase type 1 (P22071; experimental; PMID:1537836, PMID:1985917)
- Macaca mulatta (Rhesus macaque): HSD3B1, 3 beta-hydroxysteroid dehydrogenase/Delta 5-->4-isomerase type 1 (P27365; by similarity)
- Mesocricetus auratus (Golden hamster): HSD3B1, 3 beta-hydroxysteroid dehydrogenase/Delta 5-->4-isomerase type 1 (Q60555; by similarity); HSD3B2, 3 beta-hydroxysteroid dehydrogenase/Delta 5-->4-isomerase type 2 (Q64421; physiological direction left-to-right; by similarity)
- Mus musculus (Mouse): Hsd3b1, 3 beta-hydroxysteroid dehydrogenase/Delta 5-->4-isomerase type 1 (P24815; by similarity); Hsd3b2, 3 beta-hydroxysteroid dehydrogenase/Delta 5-->4-isomerase type 2 (P26149; physiological direction left-to-right; by similarity)
- Mycobacterium tuberculosis (strain CDC 1551 / Oshkosh): MT1137, 3 beta-hydroxysteroid dehydrogenase/Delta 5-->4-isomerase (P9WQP6; physiological direction left-to-right; by similarity)

Literature: PMID:25322271, PMID:17630785, PMID:1401999
